Hmgcl, 3-hydroxymethyl-3-methylglutaryl-CoA lyase (Rattus norvegicus)
============================================================

Lipid-related gene in the LIPID MAPS Proteome Database (LMP012745). Gene ID 79238. UniProt P97519.

Alternate names: hydroxymethylglutaryl-CoA lyase, mitochondrial; HL; HMG-CoA lyase; 3-hydroxy-3-methylglutarate-CoA lyase; 3-hydroxy-3-methylglutaryl-Coenzyme A lyase; 3-hydroxymethyl-3-methylglutaryl-Coenzyme A lyase;
Map Location: 5q36
EC Number: 4.1.3.4
Summary: an enzyme of the ketogenic 3-hydroxy-3-methylglutaryl-CoA cycle [RGD, Feb 2006]
Catalytic Activity: (S)-3-hydroxy-3-methylglutaryl-CoA = acetyl- CoA + acetoacetate
Function: Key enzyme in ketogenesis (ketone body formation). Terminal step in leucine catabolism. Ketone bodies (beta- hydroxybutyrate, acetoacetate and acetone) are essential as an alternative source of energy to glucose, as lipid precursors and as regulators of metabolism (By similarity)
Pathway: Metabolic intermediate metabolism; (S)-3-hydroxy-3- methylglutaryl-CoA degradation; acetoacetate from (S)-3-hydroxy-3- methylglutaryl-CoA: step 1/1.
Similarity: Belongs to the HMG-CoA lyase family
Subcellular Location: Mitochondrion matrix . Peroxisome . Note=Unprocessed form is peroxisomal
Subunit: Homodimer; disulfide-linked. Can also form homotetramers
Tissue Specificity: In suckling rat, highest levels in liver and in intestine. Lower levels in heart, kidney and cerebellum. Weak expression in brain cortex, medulla and midbrain. Levels decrease slightly during weaning
KEGG pathways: Butanoate metabolism; Leucine degradation, leucine => acetoacetate + acetyl-CoA; Metabolic pathways; Peroxisome; Synthesis and degradation of ketone bodies; Valine, leucine and isoleucine degradation
Reactome pathways: Fatty acid, triacylglycerol, and ketone body metabolism; Ketone body metabolism; Metabolism; Metabolism of lipids and lipoproteins; Synthesis of Ketone Bodies
GO function: carboxylic acid binding (IPI); fatty-acyl-CoA binding (IPI); hydroxymethylglutaryl-CoA lyase activity (ISS); magnesium ion binding (IEA); manganese ion binding (IEA); metal ion binding (ISS)
GO process: acyl-CoA metabolic process (IDA); ketone body biosynthetic process (IDA); liver development (IEP); mitochondrion organization (IEA); protein tetramerization (IEA); response to fatty acid (IEP); response to nutrient (IEP); response to starvation (IEP)
GO component: mitochondrion (IDA); peroxisome (IEA)
Domains: Aldolase-type TIM barrel; Hydroxymethylglutaryl-CoA lyase, active site; Pyruvate carboxyltransferase